pre-alcaligin (cpd23171) in ModelSEED biochemistry

formula C16H30N4O9, charge 0, mass 422.0; SMILES [NH3+]C[C@@H](O)CCN(O)C(=O)CCC(=O)NC[C@@H](O)CCN(O)C(=O)CCC(=O)[O-]; InChIKey RKINUHOCCHCZHL-RYUDHWBXSA-N

MetaCyc CPD-11972

Formed in:
- ATP + 2 3-[4-amino-3-hydroxybutyl]-hydroxy-carbamoyl-propanoate <=> PPi + AMP + H+ + pre-alcaligin (rxn21311)
Consumed in:
- ATP + pre-alcaligin => PPi + AMP + H+ + alcaligin (rxn21312)